Organism: Homo sapiens
Source: OmniPath curated transcription factor targets

Targets, with the resources that list them (16):
- L1CAM (L1 cell adhesion molecule): CollecTRI, DoRothEA, ExTRI, HTRI, HTRIdb, NTNU.Curated; PMID 20799950, 21109948
- CXCR4 (C-X-C motif chemokine receptor 4): CollecTRI, DoRothEA, HOCOMOCO, SIGNOR, TRRUST; PMID 22074556
- UBE2D3 (ubiquitin conjugating enzyme E2 D3): CollecTRI, DoRothEA, ExTRI, NTNU.Curated, SIGNOR, TRRUST; PMID 21044962
- LPAR2 (lysophosphatidic acid receptor 2): CollecTRI, DoRothEA, TRRUST; PMID 17671192
- MMP9 (matrix metallopeptidase 9): CollecTRI, DoRothEA, SIGNOR, TRRUST; PMID 22074556
- CDH1 (cadherin 1): CollecTRI, DoRothEA, ExTRI, GOA, NTNU.Curated, Pavlidis2021, ReMap, SIGNOR, TRRUST; PMID 11912130, 12855644, 15300012, 15311212, 16273209, 16943193, 17655524, 18385519 and 24 more
- CDH2 (cadherin 2): CollecTRI, DoRothEA, ExTRI, NTNU.Curated, TRRUST; PMID 21796367, 22833386, 23160379
- JAG1 (jagged canonical Notch ligand 1): CollecTRI, DoRothEA, ReMap, SIGNOR, TRRUST; PMID 20509143
- HPGD (15-hydroxyprostaglandin dehydrogenase): CollecTRI, DoRothEA, ExTRI, NTNU.Curated, SIGNOR, TRRUST; PMID 17575121
- SLC6A2 (solute carrier family 6 member 2): PAZAR; PMID 1714605
- VDR (vitamin D receptor): CollecTRI, DoRothEA, ExTRI, GEREDB, IntAct, NTNU.Curated, ReMap, SIGNOR, TRRUST; PMID 18485278, 19502595, 20138990
- CXADR (CXADR cell adhesion molecule): CollecTRI, DoRothEA, TRRUST; PMID 10487759
- CXCL12 (C-X-C motif chemokine ligand 12): CollecTRI, CytReg, DoRothEA, ExTRI, NTNU.Curated, SIGNOR, TRRUST; PMID 21182836, 22074556
- POU5F1 (POU class 5 homeobox 1): CollecTRI, DoRothEA, TRRUST; PMID 21567100
- CD44 (CD44 molecule (IN blood group)): CollecTRI, DoRothEA, SIGNOR, TRRUST; PMID 20509143
- MMP17 (matrix metallopeptidase 17): CollecTRI, DoRothEA, GEREDB, TRRUST; PMID 20019845

Transcription factor: SNAI2 (snail family transcriptional repressor 2)
